Organism: Citrobacter koseri ATCC BAA-895
Source: RegPrecise 3
Regulator type: Transcription factor
Regulation mode: activator
Size: 1 genes in 1 operons
Method: comparative genomics reconstruction; positions are relative to the first gene's start codon

Regulated operons:
Operon zntA
  Site: ACTCTGGAGTCGACTCCAGAGT at -67 (score 7.7)
  zntA (CKO_04898): Lead, cadmium, zinc and mercury transporting ATPase (EC 3.6.3.3) (EC 3.6.3.5); Copper-translocating P-type ATPase (EC 3.6.3.4)

Regulon: ZntR regulon
Biological process: Zinc resistance
Effector: Zinc ion, (Zn2+)
Regulator family: MerR
Regulator locus tag: CKO_04705
Regulog: ZntR - Enterobacteriales
